A biochemical reaction

[Equation]
Ureidoacrylate + H2O <=> Aminoacrylate + Carbamate

[Compounds]
* H2O (C00001, H2O)
* Carbamate (C01563, CH3NO2)
* Aminoacrylate (C20253, C3H5NO2)
* Ureidoacrylate (C20254, C4H6N2O3)

[Substrate-product pairs]
* Aminoacrylate / Ureidoacrylate (RC02737)
* Carbamate / Ureidoacrylate (RC02738)

[Pathways]
* Pyrimidine metabolism (map00240)
* Metabolic pathways (map01100)

Name of this reaction: ureidoacrylate amidohydrolase
KEGG reaction R09980

[Enzymes]
* ureidoacrylate amidohydrolase (EC 3.5.1.110)

[Orthologs]
* ureidoacrylate peracid hydrolase (rutB, K09020): E. coli rutB

[Comment]
* the first step of two-step reaction (see R12625, R09980+R07316)
